# yusV

Organism: Bacillus subtilis 168
Source: DBTBS 4.1

Genes
Genes Synonyms Direction Genome position Function COG ID
yusV
- 3379112..3379939 COG1120PH

Operon evidence: Genome analysis
Reference: Baichoo N, et al. (2002)
Comments: Terminator partially overlaps the downstream yusU gene.

Promoters

Binding factor Regulation Location Absolute position Binding seq.(cis-element) Experimental evidence
Fur Negative ND 3380074..3380121 CCATAAAACTAATTGAAAATGATTTTCAAAGTCAGTGTTTTCTGCTAC Baichoo N, et al. (2002): FT
Fur Negative ND 3380007..3380056 CATATCAAATGGCTGAATATCGGAATCATTTGCATTGATGACAATTGACT Baichoo N, et al. (2002): FT

Terminator

Terminator sequence Absolute position Position from stop codon Free energy [kcal/mol] Downstream of
TAACGCAGCGAAGGAGCTTTCAATTGAGAAAGCTCCTTGCTGTTTTTTCGAAAGGAA
     >>>>>>>>>>>>>>>>      <<<<<<<<<<<<<<<
3379069..3379105
7..43
-25.4
yusV
